Type: protein
Organism: Homo sapiens

Targets:
1. [this protein] down-regulates MAPK14 (indirect). PMID 18481201
2. [this protein] up-regulates the activity of ARRB2 by phosphorylation at Thr382. PMID 28169830
3. [this protein] up-regulates the activity of ERK1/2 (protein family) by phosphorylation. PMID 12270934, PMID 11730323
4. [this protein] up-regulates the activity of GSK3B by phosphorylation at Tyr216. PMID 15020233
5. [this protein] up-regulates Gbeta (protein family) by phosphorylation. PMID 12270934
6. [this protein] up-regulates the activity of HSF1 by phosphorylation at Ser326, Ser344, Ser363, Ser241. PMID 35080342
7. [this protein] up-regulates the activity of [this protein] by phosphorylation at Ser304. PMID 8226933
8. [this protein] up-regulates the activity of MAPK1 by phosphorylation at Tyr187, Thr185. PMID 11971971, PMID 11730323, PMID 12270934
9. [this protein] up-regulates MAPK3 by phosphorylation at Tyr204, Thr202. PMID 9677429, PMID 12270934
10. [this protein] up-regulates the activity of MAPK3 by phosphorylation. PMID 11730323
11. [this protein] up-regulates the activity of RAF1 by phosphorylation at Ser338. PMID 23360980
12. [this protein] stabilizes TET2 by phosphorylation at Ser1107. PMID 38461173
13. [this protein] down-regulates the activity of CASP9 by phosphorylation at Thr125. PMID 12792650
14. [this protein] down-regulates IRS1 by phosphorylation at Ser307. PMID 11160134
15. [this protein] down-regulates the activity of MYRF by phosphorylation. PMID 30496175
16. [this protein] down-regulates the activity of MYT1 by phosphorylation. PMID 23241949
17. [this protein] down-regulates TAL1 by phosphorylation at Ser122. PMID 11904294
18. [this protein] increases the expression of CEBPA by transcriptional regulation (indirect). PMID 12270934

Regulator: MAP2K1
Identifier: Q02750
Protein name: Dual specificity mitogen-activated protein kinase kinase 1